Alcohol diluted (NF)
KEGG drug D02798

## Efficacy
* Pharmaceutic aid (solvent)

## Interactions
* Drug interaction

## Classification
* Anatomical Therapeutic Chemical (ATC) classification > D DERMATOLOGICALS > D08 ANTISEPTICS AND DISINFECTANTS > D08A ANTISEPTICS AND DISINFECTANTS > D08AX Other antiseptics and disinfectants > D08AX08 Ethanol
* Anatomical Therapeutic Chemical (ATC) classification > V VARIOUS > V03 ALL OTHER THERAPEUTIC PRODUCTS > V03A ALL OTHER THERAPEUTIC PRODUCTS > V03AB Antidotes > V03AB16 Ethanol
* Anatomical Therapeutic Chemical (ATC) classification > V VARIOUS > V03 ALL OTHER THERAPEUTIC PRODUCTS > V03A ALL OTHER THERAPEUTIC PRODUCTS > V03AZ Nerve depressants > V03AZ01 Ethanol

## Comment
* Same as: C00469
* ATC code: D08AX08 V03AB16 V03AZ01
* Chemical structure group: DG00430
* Product (DG00430): D00068<JP/US> D04855<JP> D06542<JP>

## Cross-references
* CAS: 64-17-5
* PubChem: 17396956
* NIKKAJI: J1.930E
* » Japanese version   » Back
